MNXR152682: 3-Hexaprenyl-4,5-dihydroxybenzoate hydroxylase, mitochondrial

Reaction: 2 4-hydroxy-3-(all-trans-hexaprenyl)benzoate (MNXM1371538) + O2 (MNXM735438) = 2 3,4-dihydroxy-5-(all-trans-hexaprenyl)benzoate (MNXM2783)
Mass and charge balanced.
Compounds:
- 4-hydroxy-3-(all-trans-hexaprenyl)benzoate (MNXM1371538; chebi:84492), C37H53O3, charge -1, SMILES CC(C)=CCC/C(C)=C/CC/C(C)=C/CC/C(C)=C/CC/C(C)=C/CC/C(C)=C/CC1=CC(C(=O)[O-])=CC=C1O
- O2 (MNXM735438; chebi:15379), O2, charge 0, SMILES O=O
- 3,4-dihydroxy-5-(all-trans-hexaprenyl)benzoate (MNXM2783; chebi:58373), C37H53O4, charge -1, SMILES CC(C)=CCC/C(C)=C/CC/C(C)=C/CC/C(C)=C/CC/C(C)=C/CC/C(C)=C/CC1=CC(C(=O)[O-])=CC(O)=C1O

The same reaction in each source database:
- ModelSEED rxn13204 (3-Hexaprenyl-4,5-dihydroxybenzoate hydroxylase, mitochondrial; 3-Hexaprenyl-4,5-dihydroxybenzoate hydroxylase; 3OPHB5Hm): 0.5 O2 + 3-Hexaprenyl-4-hydroxybenzoate = 3-Hexaprenyl-4,5-dihydroxybenzoate
